Automatic matches of the figure's words to Homo sapiens gene names (unchecked): DGCR8, DROSHA, VV

Caption: Human micro RNA (miRNA) pathway. The general steps of the human miRNA pathway are illustrated starting with expression of a primary miRNA (Pri-miRNA) from a cell’s chromosomes (bottom, left). The Pri-miRNA is recognized by the endonuclease Drosha in complex with the RNA binding protein DiGeorge syndrome chromosomal region 8 (DGCR8). Drosha cleaves the Pri-miRNA into a precursor miRNA (Pre-miRNA) with a 3′ overhang. The Pre-miRNA is then exported to the cytoplasm by the Exportin 5 transporter complex and recognized by the endonuclease Dicer in complex with the Trans-activation response RNA binding protein (TRBP). Dicer cleaves the loop off of the Pre-miRNA to generate a mature miRNA. Following recruitment of additional proteins, including an Argonaute (Ago) protein, the passenger strand of the miRNA is removed and the miRISC complex targets complementary sequences in mRNA transcripts for translational repression or targeted degradation (bottom, right).
Paper: RNA Interference Therapies for an HIV-1 Functional Cure. Robert J. Scarborough, et al. Viruses. 2018 Jan;10(1):8. PMC5795421, F2
Pathway figure: Human micro RNA (miRNA) pathway
